A compound

[Properties]
  Formula: C18H34O3
  Exact mass: 298.2508
  Mol weight: 298.46

[Classification]
  Lipids > FA  Fatty acyls > FA01 Fatty Acids and Conjugates > FA0105 Hydroxy fatty acids
  Lipids > FA  Fatty acyls > FA02 Octadecanoids > FA0200 Other Octadecanoids
  Phytochemical compounds > Fatty acids related compounds > Fatty acids > Unsaturated fatty acids

Name of this compound: Ricinoleic acid
KEGG compound C08365
Also called: (9Z)-(12R)-Hydroxyoctadecenoic acid; 12-Hydroxy-9-octadecenoic acid; 12-Hydroxy-cis-9-octadecenoic acid

[Cross-references]
  CAS: 141-22-0
  PubChem: 10561
  ChEBI: 28592
  LIPIDMAPS: LMFA02000184
  KNApSAcK: C00001237
  J-GLOBAL: J5.804A
